Target: USP6NL
Organism: Homo sapiens
Identifier: Q92738
Protein name: USP6 N-terminal-like protein

Regulation collected from pathway and interaction resources:
- ATM (Serine-protein kinase ATM) acts on USP6NL [SPIKE; PMID 17525332]
- CDC14A (Dual specificity protein phosphatase CDC14A) acts on USP6NL [DEPOD; PMID 17371873]
- Signalling regulators without a cited paper, each inhibits USP6NL: EGF, EGFR [Wang]
- Signalling regulators without a cited paper, each activates USP6NL: KAT7 [Cui2007, Wang]
- AR (Androgen receptor) regulates transcription of USP6NL [HTRIdb; PMID 20610535]
- Binding partners, no direction known: ACTN4 [HPRD, SPIKE; PMID 15152255, 16713569]; AXIN2 [Cui2007, Wang]; FRAT2 [Cui2007, Wang]; ITGB4 [Cui2007, Wang]; PTPN6 [Cui2007, Wang]

Intercellular roles and location: intracellular
NetPath pathways: Epidermal growth factor receptor (EGFR)